Relations of Homo sapiens SPECC1L-ADORA2A in Comparative Toxicogenomics Database, through Pathway Commons

SPECC1L-ADORA2A is affected by acrylamide [PMID 32763439]; all-trans-retinoic acid [PMID 33167477].